Reaction catalysed:
- hydrogencarbonate + NH4(+) + ATP = carbamoyl phosphate + ADP + H2O + H(+)
Rhea reactions: hydrogencarbonate + NH4(+) + ATP = carbamoyl phosphate + ADP + H2O + H(+) (RHEA:10152)
Pathways recorded on its proteins:
- Metabolic intermediate metabolism; carbamoyl phosphate degradation; CO(2) and NH(3) from carbamoyl phosphate (36)
- Amino-acid degradation; L-arginine degradation via ADI pathway (4)
- Nitrogen metabolism; (S)-allantoin degradation (3)

Swiss-Prot proteins (48 in 36 organisms):
- Bacillus licheniformis (strain ATCC 14580 / DSM 13 / JCM 2505 / CCUG 7422 / NBRC 12200 / NCIMB 9375 / NCTC 10341 / NRRL NRS-1264 / Gibson 46): arcC (O86134)
- Clostridium perfringens (strain 13 / Type A): arcC (Q46171)
- Enterococcus faecalis (strain ATCC 700802 / V583): arcC1 (P0A2X7), arcC2 (P59625)
- Enterococcus faecium (Streptococcus faecium): arcC1 (P0A2X8)
- Escherichia coli (strain K12): allK (P37306)
- Escherichia coli O157:H7: allK (Q8XCV5)
- Escherichia coli O6:H1 (strain CFT073 / ATCC 700928 / UPEC): allK (Q8FK51)
- Giardia intestinalis (Giardia lamblia): CBK (O97438)
- Haemophilus influenzae (strain ATCC 51907 / DSM 11121 / KW20 / Rd): arcC (P44769)
- Halobacterium salinarum (strain ATCC 700922 / JCM 11081 / NRC-1) (Halobacterium halobium): arcC (Q48295)
- Latilactobacillus sakei (Lactobacillus sakei): arcC (O53090)
- Lentilactobacillus hilgardii (Lactobacillus hilgardii): arcC (Q8G997)
- Oenococcus oeni (Leuconostoc oenos): arcC (Q8VW54)
- Pseudomonas aeruginosa (strain ATCC 15692 / DSM 22644 / CIP 104116 / JCM 14847 / LMG 12228 / 1C / PRS 101 / PAO1): arcC (P13982)
- Pyrococcus abyssi (strain GE5 / Orsay): cpkA (Q9UWF8)
- Pyrococcus furiosus (strain ATCC 43587 / DSM 3638 / JCM 8422 / Vc1): cpkA (P95474)
- Pyrococcus horikoshii (strain ATCC 700860 / DSM 12428 / JCM 9974 / NBRC 100139 / OT-3): cpkA (O59023)
- Rhizobium etli: arcC (O31019)
- Rhizobium meliloti (strain 1021) (Ensifer meliloti) (Sinorhizobium meliloti): arcC (Q92ZT0)
- Staphylococcus aureus (strain COL): arcC1 (Q5HGR2), arcC2 (Q5HCR5)
- Staphylococcus aureus (strain MRSA252): arcC1 (Q6GHR6), arcC2 (Q6GDH0)
- Staphylococcus aureus (strain MSSA476): arcC1 (Q6GA44), arcC2 (Q6G642)
- Staphylococcus aureus (strain MW2): arcC1 (Q7A138), arcC2 (P63556)
- Staphylococcus aureus (strain Mu50 / ATCC 700699): arcC1 (Q99UU0), arcC2 (P63555)
- Staphylococcus aureus (strain N315): arcC1 (Q7A627), arcC2 (P99069)
- Staphylococcus aureus (strain NCTC 8325 / PS 47): arcC1 (Q2FZA9), arcC2 (Q7X2S2)
- Staphylococcus aureus (strain USA300): arcC1 (Q2FHR7), arcC2 (Q2FDM7), arcC3 (Q2FKJ8)
- Staphylococcus aureus (strain bovine RF122 / ET3-1): arcC1 (Q2YXF2), arcC2 (Q2YWH4)
- Staphylococcus epidermidis (strain ATCC 12228 / FDA PCI 1200): arcC1 (Q8CTX1), arcC2 (Q8CU42)
- Staphylococcus epidermidis (strain ATCC 35984 / DSM 28319 / BCRC 17069 / CCUG 31568 / BM 3577 / RP62A): arcC (Q5HKJ3)
- Staphylococcus haemolyticus (strain JCSC1435): arcC (Q4L9V7)
- Synechocystis sp. (strain ATCC 27184 / PCC 6803 / Kazusa): arcC (P74733)
- Thermococcus kodakarensis (strain ATCC BAA-918 / JCM 12380 / KOD1) (Pyrococcus kodakaraensis (strain KOD1)): cpkA (Q5JHG5)
- Thermoplasma acidophilum (strain ATCC 25905 / DSM 1728 / JCM 9062 / NBRC 15155 / AMRC-C165): arcC (Q9HII9)
- Thermoplasma volcanium (strain ATCC 51530 / DSM 4299 / JCM 9571 / NBRC 15438 / GSS1): arcC (Q97C45)
- Trichomonas vaginalis: CBK (O96432)

This is EC 2.7.2.2, carbamate kinase.
Class: Transferases (EC 2.-.-.-) > Transferring phosphorus-containing groups (EC 2.7.-.-) > Phosphotransferases with a carboxy group as acceptor (EC 2.7.2.-)
Comments:
- The enzyme catalyzes the reversible conversion of carbamoyl phosphate and ADP to ATP and carbamate, which hydrolyzes to ammonia and hydrogen carbonate.
- The physiological role of the enzyme is to generate ATP.
